Pathway: testosterone biosynthesis
Organism: Homo sapiens (Human)

Class: Hormone biosynthesis

Member: 17-beta-hydroxysteroid dehydrogenase type 3, gene HSD17B3, UniProt P37058, EC 1.1.1.62, 1.1.1.64
  a 17-oxo steroid + NADPH + H(+) => a 17beta-hydroxy steroid + NADP(+) [RHEA:69284] PMID:16216911, PMID:23856005, PMID:26545797, PMID:27927697, PMID:8075637
  androst-4-ene-3,17-dione + NADPH + H(+) => testosterone + NADP(+) [RHEA:14981] PMID:16216911, PMID:23856005, PMID:26545797, PMID:27927697, PMID:8075637
  estrone + NADPH + H(+) => 17beta-estradiol + NADP(+) [RHEA:24616] PMID:8075637
  3beta-hydroxyandrost-5-en-17-one + NADPH + H(+) => androst-5-en-3beta,17beta-diol + NADP(+) [RHEA:46628] PMID:16216911, PMID:8075637
  5alpha-androstan-3,17-dione + NADPH + H(+) => 17beta-hydroxy-5alpha-androstan-3-one + NADP(+) [RHEA:42120] PMID:16216911
  androsterone + NADPH + H(+) => 5alpha-androstane-3alpha,17beta-diol + NADP(+) [RHEA:42156] PMID:16216911
  3beta-hydroxy-5alpha-androstan-17-one + NADPH + H(+) => 5alpha-androstane-3beta,17beta-diol + NADP(+) [RHEA:53480] PMID:16216911
  androst-4-ene-3,11,17-trione + NADPH + H(+) => 17beta-hydroxyandrost-4-ene-3,11-dione + NADP(+) [RHEA:53484] PMID:16216911, PMID:23856005, PMID:27927697
  11beta-hydroxyandrost-4-ene-3,17-dione + NADPH + H(+) => 11beta,17beta-dihydroxyandrost-4-ene-3-one + NADP(+) [RHEA:53488] PMID:16216911
  Location: Endoplasmic reticulum
  Function: Catalyzes the conversion of 17-oxosteroids to 17beta-hydroxysteroids (PubMed:16216911, PubMed:23856005, PubMed:26545797, PubMed:27927697, PubMed:8075637). Favors the reduction of androstenedione to testosterone (PubMed:16216911, PubMed:23856005, PubMed:26545797, PubMed:27927697). Testosterone is the key androgen driving male development and function (PubMed:8075637). Uses NADPH while the two other EDH17B enzymes use NADH (PubMed:16216911, PubMed:26545797, PubMed:8075637). Androgens such as epiandrosterone, dehydroepiandrosterone, androsterone and androstanedione are accepted as substrates and reduced at C-17 (PubMed:16216911). Can reduce 11-ketoandrostenedione as well as 11beta-hydroxyandrostenedione at C-17 to the respective testosterone forms (PubMed:16216911, PubMed:27927697).
  Evidence for the pathway: curator inference (PMID:16216911, PMID:26545797)
